Peptidoglycan biosynthesis in Wolbachia sp. subsp. Drosophila simulans (strain wRi)

Class: Cell wall biogenesis

Member: D-alanine--D-alanine ligase, gene ddl (WRi_001550), UniProt C0R5F9, EC 6.3.2.4
  2 D-alanine + ATP = D-alanyl-D-alanine + ADP + phosphate + H(+) [RHEA:11224]
  Cofactors: Mg(2+), Mn(2+)
  Location: Cytoplasm
  Function: Cell wall formation.
  Evidence for the pathway: by sequence model
Member: Phospho-N-acetylmuramoyl-pentapeptide-transferase, gene mraY (WRi_012770), UniProt C0R4W3, EC 2.7.8.13
  UDP-N-acetyl-alpha-D-muramoyl-L-alanyl-gamma-D-glutamyl-meso-2,6-diaminopimeloyl-D-alanyl-D-alanine + di-trans,octa-cis-undecaprenyl phosphate = di-trans,octa-cis-undecaprenyl diphospho-N-acetyl-alpha-D-muramoyl-L-alanyl-D-glutamyl-meso-2,6-diaminopimeloyl-D-alanyl-D-alanine + UMP [RHEA:28386]
  Cofactors: Mg(2+)
  Location: Cell membrane; Multi-pass membrane protein
  Evidence for the pathway: by sequence model
Member: UDP-N-acetylglucosamine 1-carboxyvinyltransferase, gene murA (WRi_011710), UniProt C0R4M1, EC 2.5.1.7
  phosphoenolpyruvate + UDP-N-acetyl-alpha-D-glucosamine = UDP-N-acetyl-3-O-(1-carboxyvinyl)-alpha-D-glucosamine + phosphate [RHEA:18681]
  Location: Cytoplasm
  Function: Cell wall formation. Adds enolpyruvyl to UDP-N-acetylglucosamine.
  Evidence for the pathway: by sequence model
Member: UDP-N-acetylenolpyruvoylglucosamine reductase, gene murB (WRi_003550), UniProt C0R2M2, EC 1.3.1.98
  UDP-N-acetyl-alpha-D-muramate + NADP(+) = UDP-N-acetyl-3-O-(1-carboxyvinyl)-alpha-D-glucosamine + NADPH + H(+) [RHEA:12248]
  Cofactors: FAD
  Location: Cytoplasm
  Function: Cell wall formation.
  Evidence for the pathway: by sequence model
Member: UDP-N-acetylmuramate--L-alanine ligase, gene murC (WRi_002500), UniProt C0R5N3, EC 6.3.2.8
  UDP-N-acetyl-alpha-D-muramate + L-alanine + ATP = UDP-N-acetyl-alpha-D-muramoyl-L-alanine + ADP + phosphate + H(+) [RHEA:23372]
  Location: Cytoplasm
  Evidence for the pathway: by sequence model
Member: UDP-N-acetylglucosamine--N-acetylmuramyl-(pentapeptide) pyrophosphoryl-undecaprenol N-acetylglucosamine transferase, gene murG (WRi_004740), UniProt C0R2W7, EC 2.4.1.227
  di-trans,octa-cis-undecaprenyl diphospho-N-acetyl-alpha-D-muramoyl-L-alanyl-D-glutamyl-meso-2,6-diaminopimeloyl-D-alanyl-D-alanine + UDP-N-acetyl-alpha-D-glucosamine = di-trans,octa-cis-undecaprenyl diphospho-[N-acetyl-alpha-D-glucosaminyl-(1->4)]-N-acetyl-alpha-D-muramoyl-L-alanyl-D-glutamyl-meso-2,6-diaminopimeloyl-D-alanyl-D-alanine + UDP + H(+) [RHEA:31227]
  Location: Cell membrane; Peripheral membrane protein; Cytoplasmic side
  Evidence for the pathway: by sequence model
